# RN1747
Type: synthetic organic

Targets:
1. TRPV4 [TRPV4] (activator, activation, selective; pEC50 6.1; human; PMID 19737537)
2. TRPV4 [Trpv4] (activator, activation; pEC50 5.4; rat; PMID 19737537)
3. TRPV4 [Trpv4] (activator, activation; pEC50 5.4; mouse; PMID 19737537)